Candidate Homo sapiens genes, from OCR of the figure and alias matching: EPO, JAK2, STAT6, STAT3, HGF, STAT1

Caption: Main molecular pathways activated for the production of inflammatory cytokines. Three main transcription factors control the production of inflammatory cytokines and subsequently cell survival and proliferation: (i) HIF-1α, activated in hypoxic tissues, regulates the transcription of multiple genes including numerous inflammatory cytokines and growth factors that promote cell survival, fibrosis, and neoangiogenesis [, ]; (ii) NF-κB induces the expression of many inflammation cytokines and growth factors, as well as HIF-1α mRNA; (iii) STAT1, like NF-κB, induces the expression of several inflammation cytokines. To a lesser degree, STAT3 also regulates cytokine transcription, notably of IL-6. STAT1 and STAT3 are activated by JAK kinases, essentially JAK1, but other kinases also activate STAT transcription factors (e.g., MET, the HGF receptor). In addition, cancer-associated mutations may affect the expression (TET2 and IDH1/2 mutations) or signaling (JAK2-V617F, CBL, or LNK mutations) of cytokines or cytokine receptors. Certain growth factors (TGF-β) and other molecules such as liposaccharide (LPS), a component of Gram-negative bacteria, can also activate the NF-κB pathway and subsequently the HIF and JAK/STAT pathways. Red arrows represent pathways that directly lead to increased production of inflammatory cytokines.
Paper: Pathogenesis of Myeloproliferative Neoplasms: Role and Mechanisms of Chronic Inflammation. Sylvie Hermouet, et al. Mediators Inflamm. 2015;2015:145293. PMC4619950, F3
Pathway figure: Main molecular pathways activated for the production of inflammatory cytokines
